References for The AsmA (AsmA) Family (TC 9.B.121)
==================================================

Deng, M. and R. Misra. (1996). Examination of AsmA and its effect on the assembly of Escherichia coli outer membrane proteins. Mol. Microbiol. 21: 605-612.
Gallant, C.V., M. Sedic, E.A. Chicoine, T. Ruiz, and K.P. Mintz. (2008). Membrane morphology and leukotoxin secretion are associated with a novel membrane protein of Aggregatibacter actinomycetemcomitans. J. Bacteriol. 190: 5972-5980.
Heinz, E., J. Selkrig, M.J. Belousoff, and T. Lithgow. (2015). Evolution of the Translocation and Assembly Module (TAM). Genome Biol Evol 7: 1628-1643.
Kumar, S. and N. Ruiz. (2023). Bacterial AsmA-Like Proteins: Bridging the Gap in Intermembrane Phospholipid Transport. Contact (Thousand Oaks) 6: 25152564231185931.
Misra, R. and Y. Miao. (1995). Molecular analysis of asmA, a locus identified as the suppressor of OmpF assembly mutants of Escherichia coli K-12. Mol. Microbiol. 16: 779-788.
Selkrig, J., M.J. Belousoff, S.J. Headey, E. Heinz, T. Shiota, H.H. Shen, S.A. Beckham, R.S. Bamert, M.D. Phan, M.A. Schembri, M.C. Wilce, M.J. Scanlon, R.A. Strugnell, and T. Lithgow. (2015). Conserved features in TamA enable interaction with TamB to drive the activity of the translocation and assembly module. Sci Rep 5: 12905.